Eif2ak4 (eukaryotic translation initiation factor 2 alpha kinase 4)
Mus musculus, PhosphoSitePlus kinase-substrate dataset

Notation: residue and position, then seven residues on each side, with modifiable residues in lower case

Substrates (1):
- Eif2s1 (eukaryotic translation initiation factor 2, subunit 1 alpha): S52 MILLSELsRrrIRSI in S1 (in vivo); S52 MILLSELsRrrIRSI in S1 (in vivo and in vitro, human kinase)
